leucopelargonin
Canis lupus familiaris, Comparative Toxicogenomics Database, MeSH C087775

Leucopelargonin results in increased secretion of protein:
- INS (PMID 8005644)

Effects on cell and tissue processes:
- [leucopelargonin results in increased insulin secretion] which results in increased secretion of INS protein, in Serum (PMID 8005644)
